MNXR164935: reaction in the MetaNetX namespace

Reaction: cholesterol = diosgenin
Not balanced or not checked.

The same reaction in each source database:
- MetaCyc RXN-20589: cholesterol => diosgenin
